Organism: Mus musculus

Receptors in cell-cell communication lists:
- Slc29a2 (Equilibrative nucleoside transporter 2): listed by MEBOCOST; metabolite transporter

Ligand: Deoxyuridine